Sample view of a VisAnt application
VisANT: an online visualization and analysis tool for biological interaction data. Zhenjun Hu, et al. BMC Bioinformatics. 2004;5:17-17. PMC368431, F1

Sample view of a VisAnt application. Displayed are connections in a segment of the MAPK regulatory network constructed by data from Lee et. al.,[] (Brown lines with arrows, indicating binding of protein to DNA) and correlations in microarray experiments published by Hughes, et al[] (green lines), as well as links established by protein-protein binding etc. Genes for membrane-bound receptors, and related pathway proteins and transcription factors linked by physical interaction and gene expression relation are shown. Protein/DNA is represented as the nodes. Red nodes represent proteins that are annotated in at least one KEGG pathway (the quick-tip of node STE12 indicates that it maps to KEGG pathway 04010). A "-" indicates that the node is fully expanded (i.e. all connections are shown) while the "+" indicates that some links have not yet been displayed. Correlations between nodal proteins are indicated by connecting lines (edges), different colors corresponding to different experimental methods.

Text mining of the figure suggests these Homo sapiens genes: FAR1, AN, MID2
